2,4-Diamino-6-hydroxylaminotoluene <=> 2,4,6-Triaminotoluene
KEGG reaction R08035

[Equation]
2,4-Diamino-6-hydroxylaminotoluene <=> 2,4,6-Triaminotoluene

[Compounds]
2,4-Diamino-6-hydroxylaminotoluene (C16399, C7H11N3O)
2,4,6-Triaminotoluene (C16400, C7H11N3)

[Substrate-product pairs]
2,4-Diamino-6-hydroxylaminotoluene / 2,4,6-Triaminotoluene (RC01760)

[Pathways]
Nitrotoluene degradation (map00633)
Microbial metabolism in diverse environments (map01120)

[Enzymes]
1.9.3.1 Transferred to (EC 1.8.1.22)

[Orthologs]
dissimilatory sulfite reductase alpha subunit (dsrA, K11180)
dissimilatory sulfite reductase beta subunit (dsrB, K11181)
dissimilatory sulfite reductase flavoprotein subunit (dsrL, K27196)

[Comment]
dissimilatory sulfite reductase
